# AREG
Type: protein
Organism: Homo sapiens
Identifier: P15514
Protein name: Amphiregulin

Curated causal relations that act on it:
1. ADAM17 (Disintegrin and metalloproteinase domain-containing protein 17) up-regulates the activity of AREG by cleavage.
  Evidence (PMID 26284334; Homo sapiens): ADAM17 is involved in the release and activation of several growth factors and cytokine receptor ligands. Among the growth factors activated by ADAM17 are TGF-alpha, amphiregulin, epiregulin and HB-EGF
2. SRC (Proto-oncogene tyrosine-protein kinase Src) up-regulates AREG by cleavage.
  Evidence (PMID 17251915; Homo sapiens): Ep2 can also promote the transactivation of epidermal growth factor receptor (egfr) expressed in colon cancer cells through src, which activates the proteolytic release of the egfr ligands amphiregulin (ar) and transforming growth factor-alfa (tgfalfa)125, thereby stimulating the egfr- network.
3. DMTF1 (Cyclin-D-binding Myb-like transcription factor 1) increases the expression of AREG by transcriptional regulation.
  Evidence (PMID 19816943; Mus musculus, C-10 cell): Notably, amphiregulin (Areg), thrombospondin-1 (Tsp-1), JunB, Egr1, adrenomedullin (Adm), Bcl-3 and methyl-CpG binding domain protein 1 (Mbd1) were downregulated in the lungs from Dmp1-null mice while Gas1 and Ect2 genes were upregulated.
4. F2RL1 (Proteinase-activated receptor 2) increases the expression of AREG by transcriptional regulation (indirect).
  Evidence (PMID 21072196; Homo sapiens): PAR-2 activation up-regulated four genes more than 5 fold (DUSP6, WWOX, AREG, SERPINB2) and down-regulated another six genes more than 3 fold (TXNIP, RARG, ITGB4, CTSD, MSC and TM4SF15).
5. WT1 (Wilms tumor protein) increases the expression of AREG by transcriptional regulation.
  Evidence (PMID 10490105; Homo sapiens): The Wilms Tumor Suppressor WT1 Encodes a Transcriptional Activator of amphiregulin
6. SATB1 (DNA-binding protein SATB1) represses the expression of AREG by transcriptional regulation (indirect).
  Evidence (PMID 17343824; Homo sapiens, K-562 cell): We found 59 up-regulated and 75 down-regulated genes in the K562-SATB1 cells that were not observed in the K562 cells. Partial genes that have special biological functions are listed in Table 1.